EC 4.4.1.21: S-ribosylhomocysteine lyase (BRENDA) (part 1 of 3)
Reaction: S-(5-deoxy-D-ribos-5-yl)-L-homocysteine = L-homocysteine + (4S)-4,5-dihydroxypentan-2,3-dione
Class: Lyases > Carbon-sulfur lyases > Carbon-sulfur lyases (only sub-subclass identified to date)
Synonyms: AI-2 synthase, autoinducer-2 synthase, BsLuxS, EcLuxS, lsrR, Lux S, LuxS, LuxS protein, S-ribosyl homocysteinase, S-ribosylhomocysteinase, S-ribosylhomocysteine lyase, S-ribosylhomocysteinelyase, VhLuxS
BRENDA pathways: methionine metabolism
KEGG pathways: Cysteine and methionine metabolism
MetaCyc pathways: L-cysteine biosynthesis VI (reverse transsulfuration); S-adenosyl-L-methionine salvage I; autoinducer AI-2 biosynthesis I; autoinducer AI-2 biosynthesis II (Vibrio)

Protein:
- Bacillus subtilis, Vibrio harveyi, Escherichia coli, Neisseria meningitidis, no activity in Pseudomonas aeruginosa, Porphyromonas gingivalis, Staphylococcus aureus, Vibrio harveyi BB170, Helicobacter pylori, Aliivibrio fischeri, Staphylococcus aureus RN6390B, Streptococcus pneumoniae, Lacticaseibacillus rhamnosus, Lacticaseibacillus rhamnosus GG, Shewanella oneidensis, Shewanella oneidensis MR-1 / ATCC 700550, Alishewanella fetalis, Alishewanella fetalis CCUG 30811T, no activity in Alphaproteobacteria, no activity in Bacteroidetes, Shewanella fidelis, Shewanella fidelis LMG 20552T, Shewanella frigidimarina, Shewanella frigidimarina LMG 18921T, Shewanella hafniensis, Shewanella hafniensis DT-1, Shewanella japonica, Shewanella japonica LMG 19691T, Shewanella marinintestina, Shewanella marinintestina LMG 21403T, Shewanella sairae, Shewanella sairae LMG 21408T, Shewanella schlegeliana, Shewanella schlegeliana LMG 21406T, Bifidobacterium adolescentis, no activity in Desulfovibrio desulfuricans, no activity in Marinomonas sp., no activity in Marinomonas sp. MED121, no activity in Neptuniibacter caesariensis, no activity in Rhodobacter capsulatus, no activity in Rhodobacter sphaeroides strain 2.4.1, no activity in Sinorhizobium meliloti, no activity in Agrobacterium tumefaciens, no activity in Enterobacter aerogenes, no activity in Escherichia coli, no activity in Klebsiella pneumoniae, no activity in Salmonella typhimurium, no activity in Vibrio vulnificus, no activity in Zymomonas mobilis, Serratia ficaria, Serratia fonticola, Serratia kiliensis, Serratia liquefaciens, Serratia malilotii, Serratia odorifera, Serratia plymuthica, Serratia proteamaculans, Serratia putrefaciens, Erwinia amylovora, Erwinia amylovora NCPPB1665 (Ea1665), Streptococcus mutans, Actinobacillus pleuropneumoniae, Actinobacillus pleuropneumoniae 4074, Campylobacter jejuni, Haemophilus influenzae, Streptococcus intermedius, Enterococcus faecalis, Enterococcus faecalis ATCC 33186 [Das 2001, Miller 2001, Zhu 2003, Anand 2003, Winzer 2002, Schauder 2001, Zhu 2004, Rajan 2005, Loh 2004, Lupp 2004, Doherty 2006, Romao 2006, Lebeer 2008, Learman 2009, Bodor 2008, Rezzonico 2008, Tavender 2008, Zhu 2008, Gao 2009, Gopishetty 2009, Heurlier 2009, Huang 2008, Li 2008, Hardie 2008, Pecharki 2008]
- further papers [Pereira 2008, Halliday 2010, Malladi 2011, Trappetti 2011, Doherty 2010, Huang 2012, He 2016]
- MVP01; Vibrio alginolyticus [Tian 2008]
- gene luxS; Streptococcus mutans, Bacteroides fragilis, Bacteroides fragilis B3b [Li 2012, Peixoto 2014]
- isoform LuxS1; isoform LuxS2; Lactiplantibacillus plantarum, Lactiplantibacillus plantarum YM-4-3 [Song 2018]
- serotype 2, strain HA9801; Streptococcus suis [Han 2009]
- serotypes M1 and M19; Streptococcus pyogenes [Siller 2008]
- strain DSM 9167T; Shewanella algae [Bodor 2008]
- strains BB170 ATCC BAA1117 and BB152 ATCC BAA1119; Vibrio harveyi [Bodor 2008]
- B3XKW0 (gene luxS); Limosilactobacillus reuteri, Limosilactobacillus reuteri 100-23 [Wilson 2012]
- luxS (A1SZZ2); Psychromonas ingrahamii [Bhattacharyya 2009]
- luxS (A1Z1R8); Serratia marcescens [Zhu 2008]
- luxS (A4VTE8) (serotype 2, gene luxS); Streptococcus suis, Streptococcus suis 05ZYH33 [Cao 2011]
- luxS (A6KYS6) (gene luxS); Phocaeicola vulgatus, Phocaeicola vulgatus ATCC 8482 [Peixoto 2014]
- luxS (A6XJQ9) (strain ATCC 33787 and isolate MVP01); Vibrio alginolyticus [Ye 2008]
- luxS (B1PWE7) (isolate SSU); Aeromonas hydrophila [Kozlova 2008]
- luxS (B2CMA5); Streptococcus suis [Wang 2015]
- luxS (B4XQ50); Edwardsiella tarda, Edwardsiella tarda TX1 [Zhang 2008]
- luxS (O34667); Bacillus subtilis [Ruzheinikov 2001, Hilgers 2001, Rajan 2005, Zhu 2006, Wnuk 2007, Wnuk 2009, Bhattacharyya 2009]
- luxS (O34667) (BSIP1758 mutant lacking luxS); Bacillus subtilis, Bacillus subtilis 168 [Hullo 2007]
- luxS (P0C0C7); Streptococcus pyogenes [Bhattacharyya 2009]
- luxS (P44007); Haemophilus influenzae [Bhattacharyya 2009]
- luxS (P45578); Escherichia coli [Zhu 2006, Shen 2006]
- luxS (Q003Y1); Erwinia billingiae [Rezzonico 2008]
- luxS (Q0SWJ6); Clostridium perfringens [Bhattacharyya 2009]
- luxS (Q1IW42); Deinococcus geothermalis [Bhattacharyya 2009]
- luxS (Q1KMU6); Vibrio anguillarum [Rezzonico 2008]
- luxS (Q2PA28); Erwinia tasmaniensis [Rezzonico 2008]
- luxS (Q3I354); Campylobacter jejuni, Campylobacter jejuni 81-176 [He 2008]
- luxS (Q5FK48); Lactobacillus acidophilus [Bhattacharyya 2009]
- luxS (Q5QHW1); Limosilactobacillus reuteri [Bhattacharyya 2009]
- luxS (Q5WDW1); Alkalihalobacillus clausii [Bhattacharyya 2009]
- luxS (Q6GEU1); Staphylococcus aureus [Bhattacharyya 2009]
- luxS (Q72IE6); Thermus thermophilus [Bhattacharyya 2009]
- luxS (Q74HV0); Lactobacillus johnsonii [Bhattacharyya 2009]
- luxS (Q816N5); Bacillus cereus [Bhattacharyya 2009]
- luxS (Q81KF3); Bacillus anthracis [Bhattacharyya 2009]
- luxS (Q83JZ4); Shigella flexneri [Bhattacharyya 2009]
- luxS (Q8CNI0); Staphylococcus epidermidis [Bhattacharyya 2009]
- luxS (Q8DVK8); Streptococcus mutans [Bhattacharyya 2009]
- luxS (Q8G568); Bifidobacterium longum [Bhattacharyya 2009]
- luxS (Q8X902); Escherichia coli [Bhattacharyya 2009]
- luxS (Q8X902) (EHEC, O157:H7); Escherichia coli [Walters 2006]
- luxS (Q9KUG4); Vibrio cholerae [Bhattacharyya 2009]
- luxS (Q9PN97); Campylobacter jejuni [Bhattacharyya 2009]
- luxS (Q9RRU8); Deinococcus radiodurans [Bhattacharyya 2009]
- luxS (Q9Z5X1); Vibrio harveyi [Zhu 2006]
- luxS (Q9ZMW8); Helicobacter pylori [Bhattacharyya 2009]
- Q2F7Q0 (strains ATCC 55730, LTH6560, and 100-23C); Limosilactobacillus reuteri [Jelcic 2008]

Reaction and mechanism:
- S-(5-deoxy-D-ribos-5-yl)-L-homocysteine = L-homocysteine + (4S)-4,5-dihydroxypentan-2,3-dione (catalytic mechanism in which the metal ion catalyzes an intramolecular redox reaction, shifting the carbonyl group from the C-1 position to the C-3 position of the ribose. Subsequent beta-elimination at the C-4 and C-5 position releases homocysteine as a free thiol); Bacillus subtilis [Zhu 2003]
- S-(5-deoxy-D-ribos-5-yl)-L-homocysteine = L-homocysteine + (4S)-4,5-dihydroxypentan-2,3-dione (catalytic mechanism, the substrate may bind within the active site when its ribosyl moiety is in the alpha- or beta-furanose configuration or as a linear aldose, docking and molecular dynamics simulations); Bacillus subtilis [Huang 2012]

Natural substrates and products:
- LuxS catalyzes production of the AI-2 autoinducer molecule for a second quorum sensing system; Bifidobacterium adolescentis, Vibrio anguillarum, Erwinia billingiae, Erwinia tasmaniensis [Rezzonico 2008]
- LuxS catalyzes the last step in the production of autoinducer-2; Erwinia amylovora, Erwinia amylovora NCPPB1665 (Ea1665) [Gao 2009]
- LuxS is functional in the autoinducer-2-mediated quorum sensing and may regulate different behaviors including biofilm formation and virulence; Actinobacillus pleuropneumoniae, Actinobacillus pleuropneumoniae 4074 [Li 2008]
- LuxS is involved in the activated methyl cycle and influences biofilm formation; Shewanella oneidensis, Shewanella oneidensis MR-1 / ATCC 700550 [Learman 2009]
- LuxS is related on the one hand to down-regulation of competence, and on the other hand to attenuation of autolysis in cultures entering stationary phase. The impact of LuxS on competence, but not on autolysis, involves cel-cell communication; Streptococcus pneumoniae [Romao 2006]
- LuxS is required for normal biofilm development; Staphylococcus aureus, Haemophilus influenzae, Escherichia coli, Serratia plymuthica [Hardie 2008]
- autoinducer 2 synthesis enzyme assay using Vibrio harveyi sensor strains, wild-type BB120 is a sensor mutant derived from BB120 and responds only to presence of AI-2, but not the other autoinducers from Vibrio harveyi; Bacteroides fragilis, Bacteroides fragilis B3b [Peixoto 2014]
- growth phase regulation of flaA expression in Helicobacter pylori is luxS-dependent; Helicobacter pylori [Loh 2004]
- the LuxS quorum sensing system plays an important role in regulating the expression of virulence factors; Vibrio alginolyticus [Ye 2008]
- the LuxS/AI-2 (autoinducer 2) system does not appear to contribute to the overall fitness of Staphylococcus aureus RN6390B during intracellular growth in epithelial cells; Staphylococcus aureus, Staphylococcus aureus RN6390B [Doherty 2006]
- the enzyme is involved in one of the the quorum sensing systems that function in parallel to control the density-dependent expression of the luciferase structural operon luxCDABE. Each system is composed of a sensor, sensor I or sensor 2, and its cognate autoinducer, AI-1 or AI-2. LuxS has a role in the enzymatic synthesis of AI-2; Vibrio harveyi [Miller 2001]
- additional information; comment, then products: LuxS plays an important role in the regulation of motility and flagella biogenesis (not stated); Vibrio alginolyticus [Tian 2008]
- additional information; comment, then products: MVP01 LuxS plays an important role in the regulation of motility and flagella biogenesis (not stated); Vibrio alginolyticus [Tian 2008]
- S-(5-deoxy-D-ribos-5-yl)-L-homocysteine -> L-homocysteine + (4S)-4,5-dihydroxypentan-2,3-dione; Bacillus subtilis [Huang 2012]
- S-ribosylhomocysteine -> homocysteine + 4,5-dihydroxy-2,3-pentanedione (product: the autoinducer Al-2, a five-carbon furanone results from the spontaneous cyclization of 4,5-dihydroxy-2,3-pentanedione); Vibrio harveyi, Vibrio harveyi BB170 [Schauder 2001]
- S-ribosylhomocysteine -> L-homocysteine + 4,5-dihydroxy-2,3-pentanedione (enzyme is involved in synthesis of the autoinducer AI-2 that is an universal signal, which may be used by a variety of bacteria for communication among and between species and may be responsible for regulation of virulence genes in Escherichia coli O157:H7); Escherichia coli [Anand 2003]
- S-ribosylhomocysteine -> L-homocysteine + 4,5-dihydroxy-2,3-pentanedione (key step in biosynthesis pathway of type II autoinducer AI-2); Bacillus subtilis [Zhu 2003]
- S-ribosylhomocysteine -> L-homocysteine + 4,5-dihydroxy-2,3-pentanedione (the enzyme is required for AI-2 synthesis, important metabolic function in recycling of S-adenosylhomocysteine); Staphylococcus aureus, Escherichia coli, Neisseria meningitidis, Porphyromonas gingivalis [Winzer 2002]

Substrates and products:
- LuxS affects both luminescence regulation and colonization competence - however its quantitative contribution is small when compared to that of the AinS signal; Aliivibrio fischeri [Lupp 2004]
- both isoforms LuxS1 and LuxS2 can effectively convert S-ribosylhomocysteine to autoinducer AI-2 and homocysteine, and they may have redundant functions; Lactiplantibacillus plantarum, Lactiplantibacillus plantarum YM-4-3 [Song 2018]
- (2R)-2-amino-4-[[(2S,4S)-2,4,5-trihydroxy-3-oxopentyl]sulfanyl]butanoic acid -> L-homocysteine + ?; Bacillus subtilis, Escherichia coli, Vibrio harveyi [Gopishetty 2009]
- LuxS plays an important role in the regulation of motility and flagella biogenesis; products: (not stated); Vibrio alginolyticus [Tian 2008]
- LuxS plays an important role in the regulation of motility and flagella biogenesis; products: MVP01; Vibrio alginolyticus [Tian 2008]
- S-(5-deoxy-D-ribos-5-yl)-L-homocysteine -> L-homocysteine + (4S)-4,5-dihydroxypentan-2,3-dione (furanose-containing S-ribosylhomocysteine); Bacillus subtilis [Huang 2012]
- S-(5-deoxy-D-ribos-5-yl)-L-homocysteine -> L-homocysteine + (S)-4,5-dihydroxypentan-2,3-dione; Bacillus subtilis, Bacillus subtilis 168, Escherichia coli, Vibrio harveyi [Hullo 2007, Zhu 2006, Walters 2006, Shen 2006, Wnuk 2007]
- S-ribosylhomocysteine -> L-homocysteine + (S)-4,5-dihydroxy-2,3-pentanedione (assay at pH 7.0, 23°C); Bacillus subtilis [Wnuk 2009]
- S-ribosylhomocysteine -> L-homocysteine + (S)-4,5-dihydroxypentan-2,3-dione; Escherichia coli, Bacillus subtilis, Vibrio harveyi [Zhu 2006, Shen 2006]
- S-ribosylhomocysteine -> L-homocysteine + 4,5-dihydroxy-2,3-pentanedione; Bacillus subtilis, Escherichia coli, Staphylococcus aureus, Neisseria meningitidis, Porphyromonas gingivalis, Vibrio harveyi, Limosilactobacillus reuteri, Lacticaseibacillus rhamnosus, Lacticaseibacillus rhamnosus GG, Shewanella oneidensis, Shewanella oneidensis MR-1 / ATCC 700550, Vibrio alginolyticus, Shewanella frigidimarina, Alishewanella fetalis, Shewanella algae, Shewanella fidelis, Shewanella japonica, Shewanella marinintestina, Shewanella sairae, Shewanella schlegeliana, Shewanella hafniensis, Shewanella frigidimarina LMG 18921T, Shewanella sairae LMG 21408T, Shewanella fidelis LMG 20552T, Shewanella marinintestina LMG 21403T, Shewanella japonica LMG 19691T, Alishewanella fetalis CCUG 30811T, Shewanella schlegeliana LMG 21406T, Shewanella hafniensis DT-1, Bifidobacterium adolescentis, Vibrio anguillarum, Erwinia billingiae, Erwinia tasmaniensis, Streptococcus pyogenes, Serratia plymuthica, Serratia liquefaciens, Serratia fonticola, Serratia ficaria, Serratia proteamaculans, Serratia marcescens, Serratia malilotii, Serratia kiliensis, Serratia odorifera, Serratia putrefaciens, Erwinia amylovora, Erwinia amylovora NCPPB1665 (Ea1665), Streptococcus suis, Campylobacter jejuni, Campylobacter jejuni 81-176, Streptococcus mutans, Actinobacillus pleuropneumoniae, Actinobacillus pleuropneumoniae 4074, Aeromonas hydrophila, Edwardsiella tarda, Edwardsiella tarda TX1, Streptococcus intermedius, Lactiplantibacillus plantarum, Lactiplantibacillus plantarum YM-4-3 [Zhu 2003, Anand 2003, Ruzheinikov 2001, Winzer 2002, Rajan 2005, Jelcic 2008, Lebeer 2008, Learman 2009, Tian 2008, Bodor 2008, Rezzonico 2008, Siller 2008, Tavender 2008, Zhu 2008, Gao 2009, Han 2009, He 2008, Gopishetty 2009, Ye 2008, Huang 2008, Li 2008, Kozlova 2008, Zhang 2008, Pecharki 2008, Wang 2015]
- S-ribosylhomocysteine -> L-homocysteine + 4,5-dihydroxy-2,3-pentanedione; further papers [Song 2018]
- S-ribosylhomocysteine -> L-homocysteine + 4,5-dihydroxy-2,3-pentanedione (mechanism); Bacillus subtilis, Vibrio harveyi [Zhu 2004]
- S-ribosylhomocysteine -> L-homocysteine + 4,5-dihydroxy-2,3-pentanedione (product: 4,5-dihydroxy-2,3-pentanedione is the precursor of the quorum-sensing molecule autoinducer 2); Neisseria meningitidis [Heurlier 2009]
- S-ribosylhomocysteine -> MVP01 L-homocysteine + 4,5-dihydroxy-2,3-pentanedione; Vibrio alginolyticus [Tian 2008]
- S-ribosylhomocysteine => L-homocysteine + 4,5-dihydroxy-2,3-pentanedione (product: the reactive by-product of the LuxS-catalysed reaction 4,5-dihydroxy-2,3-pentanedione undergoes spontaneous cyclization reactions to form autoinducer 2); Staphylococcus aureus, Haemophilus influenzae, Bacillus subtilis, Escherichia coli, Vibrio harveyi, Helicobacter pylori, Serratia plymuthica, Campylobacter jejuni [Hardie 2008]

Metals and ions:
- to gain insight into the catalytic mechanism of the unusual reaction and the function of the metal cofactor, an efficient expression and purification system is developed to produce LuxS enriched in either Fe2+, Co2+ or Zn2+; Bacillus subtilis [Zhu 2003]
- Al3+ (1 mM, 110% of initial activity, respectively); Lactiplantibacillus plantarum [Song 2018]
- Al3+ (1 mM, 115% of initial activity, respectively); Lactiplantibacillus plantarum [Song 2018]
- Ca2+ (1 mM, 108% of initial activity, respectively); Lactiplantibacillus plantarum [Song 2018]
- Ca2+ (1 mM, 19% of initial activity, respectively); Lactiplantibacillus plantarum [Song 2018]
- Co2+; Escherichia coli, Bacillus subtilis, Vibrio harveyi [Zhu 2006]
- Co2+ (Co2+ substitution produces a highly stable enzyme); Bacillus subtilis, Vibrio harveyi, Escherichia coli [Zhu 2006, Shen 2006]
- EDTA (1 mM, 113% of initial activity, respectively); Lactiplantibacillus plantarum [Song 2018]
- EDTA (1 mM, 123% of initial activity, respectively); Lactiplantibacillus plantarum [Song 2018]
- Fe(III) Fe(III) upregulates expression of luxS and Fe(III) strongly enhances biofilm formation at concentrations above 50 microM; Streptococcus pneumoniae [Trappetti 2011]
- Fe2+; Escherichia coli, Bacillus subtilis, Vibrio harveyi [Zhu 2006]
- Fe2+ (1 mM, 110% of initial activity, respectively); Lactiplantibacillus plantarum [Song 2018]
- Fe2+ (1 mM, 99% of initial activity, respectively); Lactiplantibacillus plantarum [Song 2018]
- Fe2+ (LuxS is a metalloenzyme containing a tetrahedrally coordinated Fe2+ ion in its active site); Bacillus subtilis, Escherichia coli, Vibrio harveyi [Gopishetty 2009]
- Fe2+ (acts as a Lewis acid); Bacillus subtilis, Vibrio harveyi, Escherichia coli [Zhu 2006, Shen 2006]
- Fe2+ (contains); Bacillus subtilis [Zhu 2003]
- Mn2+ (1 mM, 103% of initial activity, respectively); Lactiplantibacillus plantarum [Song 2018]
- Mn2+ (1 mM, 114% of initial activity, respectively); Lactiplantibacillus plantarum [Song 2018]
- Zinc (zinc-dependent metalloenzyme, each active site contains a zinc ion coordinated by the conserved residues His54, His58 and Cys126, and includes residues from both subunits); Bacillus subtilis [Ruzheinikov 2001]
- Zn2+ (Zn2+ substitution produces an enzyme with 10-fold lower activity); Escherichia coli [Shen 2006]
- Zn2+ (Zn2+ substitution produces an enzyme with 10fold lower activity); Bacillus subtilis, Vibrio harveyi [Zhu 2006]
- Zn2+ (calculated molar ratio of Zn2+ ion to each LuxS monomer is about 1:1); Streptococcus suis [Wang 2015]
- Zn2+ (required for activity, in the wild-type the substrate's cyclic ribosyl moiety is positioned adjacent to the Zn2+ ion, while in the mutant C84A the noncyclic ribosyl is ligated to the Co2+ via its C2-O carbonyl oxygen); Bacillus subtilis [Huang 2012]
- Zn2+ (the metal center is composed of a Zn2+ atom coordinated by two histidines, a cysteine, and a solvent molecule); Bacillus subtilis [Hilgers 2001]

Activators (+):
- luxS expression is not regulated by autoinducer-2, modulation of luxS expression levels allows adjusting bacterial fitness in response to changing host conditions; Streptococcus pyogenes [Siller 2008]
- D-glucose (expression of LuxS is increased by 0.5% (w/v) D-glucose); Edwardsiella tarda [Zhang 2008]

Inhibitors (-):
- 5,6,7,8,9-pentadeoxy-6-fluoro-D-ribo-dec-5(Z)-enofuranuronate a S-ribosylhomocysteine analogue and 5,6-dideoxy-6-fluoro-D-ribo-hex-5-enofuranose a S-ribosylhomocysteine analogue have no inhibitory activity; Bacillus subtilis [Wnuk 2007]
- (2S)-2-amino-4-[(2R,3R)-2,3-dihydroxy-3-N-hydroxycarbamoylpropylmercapto] butyric acid; Bacillus subtilis, Vibrio harveyi, Escherichia coli [Zhu 2006, Shen 2006]
- (2S)-2-amino-4-[(2R,3S)-2,3-dihydroxy-3-N-hydroxycarbamoylpropylmercapto] butyric acid; Bacillus subtilis, Vibrio harveyi, Escherichia coli [Zhu 2006, Shen 2006]
- (2S)-2-amino-6-(N-formyl-N-hydroxyamino)hexanoic acid; Bacillus subtilis [Zhu 2006]
- Cu2+ (1 mM, 6.1% of initial activity, respectively; 1 mM, 7.5% of initial activity, respectively); Lactiplantibacillus plantarum [Song 2018]
- D-erythronohydroxamic acid; Bacillus subtilis, Vibrio harveyi, Escherichia coli [Zhu 2006, Shen 2006]
- D-ribosylornithine; Bacillus subtilis [Zhu 2006]
- glycerol (1 mM, 0.1% of initial activity, respectively; 1 mM, 8% of initial activity, respectively); Lactiplantibacillus plantarum [Song 2018]
- methionine; Bacillus subtilis [Zhu 2006]
- Ni2+ (1 mM, 23% of initial activity, respectively; 1 mM, 7.8% of initial activity, respectively); Lactiplantibacillus plantarum [Song 2018]
- S-(1-amino-1,4-anhydro-1,5-dideoxy-D-ribitol-5-yl)-L-homocysteine (inhibition of Co(II)-substituted enzyme); Bacillus subtilis [Malladi 2011]
- S-(3,5-dideoxy-3-fluoro-1-O-methyl-D-xylofuranos-5-yl)-L-homocysteine; Bacillus subtilis [Wnuk 2009]
- S-(3,5-dideoxy-3-fluoro-D-xylofuranos-5-yl)-L-homocysteine; Bacillus subtilis [Wnuk 2009]
- S-(3,5-dideoxy-D-erythro-pentofuranos-5-yl)homocysteine; Bacillus subtilis [Wnuk 2009]
- S-(4-amino-4,5-dideoxy-alpha/beta-D-ribofuranos-5-yl)-L-homocysteine (inhibition of Co(II)-substituted enzyme. The hemiaminal may undergo ring opening to form an aldehyde which may undergo the aldose-ketose isomerization reaction to form a 2-ketone, which presumably binds to the LuxS active site with higher affinity than the original ribose analogue); Bacillus subtilis [Malladi 2011]
- S-(4-amino-4,5-dideoxy-D-ribono-1,4-lactam-5-yl)-L-homocysteine (inhibition of Co(II)-substituted enzyme); Bacillus subtilis [Malladi 2011]
- S-(5-deoxy-3-deoxy-3-bromo-D-xylofuranos-5-yl)-L-homocysteine; Bacillus subtilis [Wnuk 2009]
- S-(5-deoxy-3-deoxy-3-fluoro-D-xylofuranos-5-yl)-L-homocysteine; Bacillus subtilis [Wnuk 2009]
- S-(5-deoxy-3-O-methyl-D-ribofuranos-5-yl)homocysteine; Bacillus subtilis [Wnuk 2009]
- S-(5-deoxy-3-O-methyl-D-xylofuranos-5-yl)homocysteine; Bacillus subtilis [Wnuk 2009]
- S-(5-deoxy-D-xylofuranos-5-yl)-L-homocysteine; Bacillus subtilis [Wnuk 2009]
- S-[3-bromo-3,5-dideoxy-D-ribofuranos-5-yl]-L-homocysteine; Bacillus subtilis, Escherichia coli, Vibrio harveyi [Gopishetty 2009]
- S-[3-fluoro-3,5-dideoxy-D-ribofuranos-5-yl]-L-homocysteine; Bacillus subtilis, Escherichia coli, Vibrio harveyi [Gopishetty 2009]
- Tween-20 (1 mM, 85% of initial activity, respectively; 1 mM, 86% of initial activity, respectively); Lactiplantibacillus plantarum [Song 2018]
- Zn2+ (1 mM, 19.8% of initial activity, respectively; 1 mM, 19% of initial activity, respectively); Lactiplantibacillus plantarum [Song 2018]

References:
[Das 2001] Das, S.K.; Sedelnikova, S.E.; Baker, P.J.; Ruzheinikov, S.N.; Foster, S.; Hartley, A.; Horsburgh, M.J.; Rice, D.W. Cloning, purification, crystallization and preliminary crystallographic analysis of Bacillus subtilis LuxS (2001), Acta Crystallogr. Sect. D, 57, 1324-1325.
[Miller 2001] Miller, M.B.; Bassler, B.L.B. Quorum sensing in bacteria (2001), Annu. Rev. Microbiol., 55, 165-199.
[Zhu 2003] Zhu, J.; Dizin, E.; Hu, X.; Wavreille, A.S.; Park, J.; Pei, D. S-Ribosylhomocysteinase (LuxS) is a mononuclear iron protein (2003), Biochemistry, 42, 4717-4726.
[Anand 2003] Anand, S.K.; Griffiths, M.W. Quorum sensing and expression of virulence in Escherichia coli O157:H7 (2003), Int. J. Food Microbiol., 85, 1-9.
[Ruzheinikov 2001] Ruzheinikov, S.N.; Das, S.K.; Sedelnikova, S.E.; Hartley, A.; Foster, S.J.; Horsburgh, M.J.; Cox, A.G.; McCleod, C.W.; Mekhalfia, A.; Blackburn, G.M.; Rice, D.W.; Baker, P.J. The 1.2 A structure of a novel quorum-sensing protein, Bacillus subtilis LuxS (2001), J. Mol. Biol., 313, 111-122.
[Winzer 2002] Winzer, K.; Hardie, K.R.; Burgess, N.; Doherty, N.; Kirke, D.; Holden, M.T.; Linforth, R.; Cornell, K.A.; Taylor, A.J.; Hill, P.J.; Williams, P. LuxS: its role in central metabolism and the in vitro synthesis of 4-hydroxy-5-methyl-3(2H)-furanone (2002), Microbiology, 148, 909-922.
[Schauder 2001] Schauder, S.; Shokat, K.; Surette, M.G.; Bassler, B.L. The LuxS family of bacterial autoinducers: biosynthesis of a novel quorum-sensing signal molecule (2001), Mol. Microbiol., 41, 463-476.
[Hilgers 2001] Hilgers, M.T.; Ludwig, M.L. Crystal structure of the quorum-sensing protein LuxS reveals a catalytic metal site (2001), Proc. Natl. Acad. Sci. USA, 98, 11169-11174.
[Zhu 2004] Zhu, J.; Patel, R.; Pei, D. Catalytic mechanism of S-ribosylhomocysteinase (LuxS): stereochemical course and kinetic isotope effect of proton transfer reactions (2004), Biochemistry, 43, 10166-10172.
[Rajan 2005] Rajan, R.; Zhu, J.; Hu, X.; Pei, D.; Bell, C.E. Crystal structure of S-ribosylhomocysteinase (LuxS) in complex with a catalytic 2-ketone intermediate (2005), Biochemistry, 44, 3745-3753.
[Loh 2004] Loh, J.T.; Forsyth, M.H.; Cover, T.L. Growth phase regulation of flaA expression in Helicobacter pylori is luxS dependent (2004), Infect. Immun., 72, 5506-5510.
[Lupp 2004] Lupp, C.; Ruby, E.G. Vibrio fischeri LuxS and AinS: comparative study of two signal synthases (2004), J. Bacteriol., 186, 3873-3881.
[Doherty 2006] Doherty, N.; Holden, M.T.; Qazi, S.N.; Williams, P.; Winzer, K. Functional analysis of luxS in Staphylococcus aureus reveals a role in metabolism but not quorum sensing (2006), J. Bacteriol., 188, 2885-2897.
[Romao 2006] Romao, S.; Memmi, G.; Oggioni, M.R.; Trombe, M.C. LuxS impacts on LytA-dependent autolysis and on competence in Streptococcus pneumoniae (2006), Microbiology, 152, 333-341.
[Hullo 2007] Hullo, M.F.; Auger, S.; Soutourina, O.; Barzu, O.; Yvon, M.; Danchin, A.; Martin-Verstraete, I. Conversion of methionine to cysteine in Bacillus subtilis and its regulation (2007), J. Bacteriol., 189, 187-197.
[Zhu 2006] Zhu, J.; Knottenbelt, S.; Kirk, M.L.; Pei, D. Catalytic mechanism of S-ribosylhomocysteinase: ionization state of active-site residues (2006), Biochemistry, 45, 12195-12203.
[Walters 2006] Walters, M.; Sircili, M.P.; Sperandio, V. AI-3 synthesis is not dependent on luxS in Escherichia coli (2006), J. Bacteriol., 188, 5668-5681.
[Shen 2006] Shen, G.; Rajan, R.; Zhu, J.; Bell, C.E.; Pei, D. Design and synthesis of substrate and intermediate analogue inhibitors of S-ribosylhomocysteinase (2006), J. Med. Chem., 49, 3003-3011.
[Wnuk 2007] Wnuk, S.F.; Lalama, J.; Robert, J.; Garmendia, C.A. Novel S-ribosylhomocysteine analogues as potential inhibitors of LuxS enzyme (2007), Nucleosides Nucleotides Nucleic Acids, 26, 1051-1055.
[Jelcic 2008] Jelcic, I.; Huefner, E.; Schmidt, H.; Hertel, C. Repression of the locus of the enterocyte effacement-encoded regulator of gene transcription of Escherichia coli O157:H7 by Lactobacillus reuteri culture supernatants is LuxS and strain dependent (2008), Appl. Environ. Microbiol., 74, 3310-3314.
[Lebeer 2008] Lebeer, S.; Claes, I.J.; Verhoeven, T.L.; Shen, C.; Lambrichts, I.; Ceuppens, J.L.; Vanderleyden, J.; De Keersmaecker, S.C. Impact of luxS and suppressor mutations on the gastrointestinal transit of Lactobacillus rhamnosus GG (2008), Appl. Environ. Microbiol., 74, 4711-4718.
[Learman 2009] Learman, D.R.; Yi, H.; Brown, S.D.; Martin, S.L.; Geesey, G.G.; Stevens, A.M.; Hochella, M.F. Shewanella oneidensis MR-1 LuxS involvement in biofilm development and sulfur metabolism (2009), Appl. Environ. Microbiol., 75, 1301-1307.
[Tian 2008] Tian, Y.; Wang, Q.; Liu, Q.; Ma, Y.; Cao, X.; Guan, L.; Zhang, Y. Involvement of LuxS in the regulation of motility and flagella biogenesis in Vibrio alginolyticus (2008), Biosci. Biotechnol. Biochem., 72, 1063-1071.
[Bodor 2008] Bodor, A.; Elxnat, B.; Thiel, V.; Schulz, S.; Wagner-Doebler, I. Potential for luxS related signalling in marine bacteria and production of autoinducer-2 in the genus Shewanella (2008), BMC Microbiol., 8, 13.
[Rezzonico 2008] Rezzonico, F.; Duffy, B. Lack of genomic evidence of AI-2 receptors suggests a non-quorum sensing role for luxS in most bacteria (2008), BMC Microbiol., 8, 154.
[Siller 2008] Siller, M.; Janapatla, R.P.; Pirzada, Z.A.; Hassler, C.; Zinkl, D.; Charpentier, E. Functional analysis of the group A streptococcal luxS/AI-2 system in metabolism, adaptation to stress and interaction with host cells (2008), BMC Microbiol., 8, 188.
[Tavender 2008] Tavender, T.J.; Halliday, N.M.; Hardie, K.R.; Winzer, K. LuxS-independent formation of AI-2 from ribulose-5-phosphate (2008), BMC Microbiol., 8, 98.
[Zhu 2008] Zhu, H.; Sun, S.J.; Dang, H.Y. PCR detection of Serratia spp. using primers targeting pfs and luxS genes involved in AI-2-dependent quorum sensing (2008), Curr. Microbiol., 57, 326-330.
[Gao 2009] Gao, Y.; Song, J.; Hu, B.; Zhang, L.; Liu, Q.; Liu, F. The luxS gene is involved in AI-2 production, pathogenicity, and some phenotypes in Erwinia amylovora (2009), Curr. Microbiol., 58, 1-10.
[Han 2009] Han, X.G.; Lu, C.P. Detection of autoinducer-2 and analysis of the profile of luxS and pfs transcription in Streptococcus suis serotype 2 (2009), Curr. Microbiol., 58, 146-152.
[He 2008] He, Y.; Frye, J.G.; Strobaugh, T.P.; Chen, C.Y. Analysis of AI-2/LuxS-dependent transcription in Campylobacter jejuni strain 81-176 (2008), Foodborne Pathog. Dis., 5, 399-415.
[Gopishetty 2009] Gopishetty, B.; Zhu, J.; Rajan, R.; Sobczak, A.J.; Wnuk, S.F.; Bell, C.E.; Pei, D. Probing the catalytic mechanism of S-ribosylhomocysteinase (LuxS) with catalytic intermediates and substrate analogues (2009), J. Am. Chem. Soc., 131, 1243-1250.
[Heurlier 2009] Heurlier, K.; Vendeville, A.; Halliday, N.; Green, A.; Winzer, K.; Tang, C.M.; Hardie, K.R. Growth deficiencies of Neisseria meningitidis pfs and luxS mutants are not due to inactivation of quorum sensing (2009), J. Bacteriol., 191, 1293-1302.
[Ye 2008] Ye, J.; Ma, Y.; Liu, Q.; Zhao, D.L.; Wang, Q.Y.; Zhang, Y.X. Regulation of Vibrio alginolyticus virulence by the LuxS quorum-sensing system (2008), J. Fish Dis., 31, 161-169.
[Huang 2008] Huang, Z.; Meric, G.; Liu, Z.; Ma, R.; Tang, Z.; Lejeune, P. luxS-Based quorum-sensing signaling affects biofilm formation in Streptococcus mutans (2008), J. Mol. Microbiol. Biotechnol., 17, 12-19.
[Li 2008] Li, L.; Zhou, R.; Li, T.; Kang, M.; Wan, Y.; Xu, Z.; Chen, H. Enhanced biofilm formation and reduced virulence of Actinobacillus pleuropneumoniae luxS mutant (2008), Microb. Pathog., 45, 192-200.
[Kozlova 2008] Kozlova, E.V.; Popov, V.L.; Sha, J.; Foltz, S.M.; Erova, T.E.; Agar, S.L.; Horneman, A.J.; Chopra, A.K. Mutation in the S-ribosylhomocysteinase (luxS) gene involved in quorum sensing affects biofilm formation and virulence in a clinical isolate of Aeromonas hydrophila (2008), Microb. Pathog., 45, 343-354.
[Zhang 2008] Zhang, M.; Sun, K.; Sun, L. Regulation of autoinducer 2 production and luxS expression in a pathogenic Edwardsiella tarda strain (2008), Microbiology, 154, 2060-2069.
[Hardie 2008] Hardie, K.R.; Heurlier, K. Establishing bacterial communities by word of mouth: LuxS and autoinducer 2 in biofilm development (2008), Nat. Rev. Microbiol., 6, 635-643.
[Pecharki 2008] Pecharki, D.; Petersen, F.C.; Scheie, A.A. LuxS and expression of virulence factors in Streptococcus intermedius (2008), Oral Microbiol. Immunol., 23, 79-83.
[Wnuk 2009] Wnuk, S.F.; Robert, J.; Sobczak, A.J.; Meyers, B.P.; Malladi, V.L.; Zhu, J.; Gopishetty, B.; Pei, D. Inhibition of S-ribosylhomocysteinase (LuxS) by substrate analogues modified at the ribosyl C-3 position (2009), Bioorg. Med. Chem., 17, 6699-6706.
[Bhattacharyya 2009] Bhattacharyya, M.; Vishveshwara, S. Functional correlation of bacterial LuxS with their quaternary associations: interface analysis of the structure networks (2009), BMC Struct. Biol., 9, 8.
[Pereira 2008] Pereira, C.S.; McAuley, J.R.; Taga, M.E.; Xavier, K.B.; Miller, S.T. Sinorhizobium meliloti, a bacterium lacking the autoinducer-2 (AI-2) synthase, responds to AI-2 supplied by other bacteria (2008), Mol. Microbiol., 70, 1223-1235.
[Halliday 2010] Halliday, N.M.; Hardie, K.R.; Williams, P.; Winzer, K.; Barrett, D.A. Quantitative liquid chromatography-tandem mass spectrometry profiling of activated methyl cycle metabolites involved in LuxS-dependent quorum sensing in Escherichia coli (2010), Anal. Biochem., 403, 20-29.
[Malladi 2011] Malladi, V.L.; Sobczak, A.J.; Meyer, T.M.; Pei, D.; Wnuk, S.F. Inhibition of LuxS by S-ribosylhomocysteine analogues containing a [4-aza]ribose ring (2011), Bioorg. Med. Chem., 19, 5507-5519.
[Trappetti 2011] Trappetti, C.; Potter, A.J.; Paton, A.W.; Oggioni, M.R.; Paton, J.C. LuxS mediates iron-dependent biofilm formation, competence and fratricide in Streptococcus pneumoniae (2011), Infect. Immun., 79, 4550-4558.
[Doherty 2010] Doherty, N.C.; Shen, F.; Halliday, N.M.; Barrett, D.A.; Hardie, K.R.; Winzer, K.; Atherton, J.C. In Helicobacter pylori, LuxS is a key enzyme in cysteine provision through a reverse transsulfuration pathway (2010), J. Bacteriol., 192, 1184-1192.
[Li 2012] Li, H.; Zhao, H.; Zhu, L.; Hong, L.; Zhang, H.; Lin, F.; Xu, C.; Li, S.; Zhang, Z. Crystallization and preliminary X-ray analysis of S-ribosylhomocysteinase from Streptococcus mutans (2012), Acta Crystallogr. Sect. F, 68, 199-202.
[Wilson 2012] Wilson, C.M.; Aggio, R.B.; OToole, P.W.; Villas-Boas, S.; Tannock, G.W. Transcriptional and metabolomic consequences of LuxS inactivation reveal a metabolic rather than quorum-sensing role for LuxS in Lactobacillus reuteri 100-23 (2012), J. Bacteriol., 194, 1743-1746.
[Peixoto 2014] Peixoto, R.J.; Miranda, K.R.; Ferreira, E.O.; de Paula, G.R.; Rocha, E.R.; Lobo, L.A.; Domingues, R.M. Production of AI-2 is mediated by the S-ribosylhomocystein lyase gene luxS in Bacteroides fragilis and Bacteroides vulgatus (2014), J. Basic Microbiol., 54, 644-649.
[Cao 2011] Cao, M.; Feng, Y.; Wang, C.; Zheng, F.; Li, M.; Liao, H.; Mao, Y.; Pan, X.; Wang, J.; Hu, D.; Hu, F.; Tang, J. Functional definition of LuxS, an autoinducer-2 (AI-2) synthase and its role in full virulence of Streptococcus suis serotype 2 (2011), J. Microbiol., 49, 1000-1011.
[Huang 2012] Huang, W.; Gherib, R.; Gauld, J.W. An active site water broadens substrate specificity in S-ribosylhomocysteinase (LuxS): a docking, MD, and QM/MM study (2012), J. Phys. Chem. B, 116, 8916-8929.
[He 2016] He, Z.; Liang, J.; Zhou, W.; Xie, Q.; Tang, Z.; Ma, R.; Huang, Z. Effect of the quorum-sensing luxS gene on biofilm formation by Enterococcus faecalis (2016), Eur. J. Oral Sci., 124, 234-240 .
[Wang 2015] Wang, Y.; Yi, L.; Wang, S.; Fan, H.; Ding, C.; Mao, X.; Lu, C. Crystal structure and identification of two key amino acids involved in AI-2 production and biofilm formation in Streptococcus suis LuxS (2015), PLoS ONE, 10, e0138826 .
[Song 2018] Song, X.D.; Liu, C.J.; Huang, S.H.; Li, X.R.; Yang, E.; Luo, Y.Y. Cloning, expression and characterization of two S-ribosylhomocysteine lyases from Lactobacillus plantarum YM-4-3 Implication of conserved and divergent roles in quorum sensing (2018), Protein Expr. Purif., 145, 32-38 .